Automatic matches of the figure's words to Homo sapiens gene names (unchecked): ACY1, ATF4, CGA, GPX1, CAT, NQO1

Caption: Illustration of MEHH phenolic acids mitigating oxidative stress by modulating various pathways. The arrow (→) indicates enhancement. Oxidative stress denotes the physiological and pathological responses of cells and tissues to the accumulation of reactive oxygen species (ROS) and reactive nitrogen radicals (RNS) stimulated by harmful internal and external environmental factors. MEHHs phenolic acids counteract oxidative stress and improve disorders in glucose and lipid metabolism by activating Nrf2, reducing ER stress, and regulating associated oxidative factors
Paper: Research Progress on the Mechanism for Improving Glucose and Lipid Metabolism Disorders Using Phenolic Acid Components from Medicinal and Edible Homologous Plants. Miao Sun, et al. Molecules. 2024 Oct;29(20). PMC11510019, F6
Pathway figure: Illustration of MEHH phenolic acids mitigating oxidative stress by modulating various pathways
